Curated chemical-gene interactions, Comparative Toxicogenomics Database
Organism: organism not stated

The compound results in decreased activity of protein:
- CYP1A (PMID 15579409)
- CYP1B1 (PMID 17961608)

Compound: fluoranthene (MeSH C007738)
